Possible Homo sapiens genes, matched automatically to the figure's text: TG, PC, PEPC

Caption: Schematic overview of major enzymes and metabolites involved in the regulation of gluconeogenesis. Pyruvate derived from lactate and alanine enters the mitochondrion, where it is carboxylated to oxaloacetate (OAA) by pyruvate carboxylase (PC). OAA is then reduced to malate to be shuttled to the cytoplasm where it is reoxidized to OAA, which is decarboxylated and then phosphorylated to phosphoenolpyruvate (PEP) by PEP carboxykinase (PEPCK). PEP then enters the gluconeogenic cycle. After several steps of reverse glycolysis, the yield fructose 1,6-bisphosphate (F1,6BP) is dephosphorylated by fructose 1,6-bisphosphatase (FBPase) to form fructose 6-phosphate, which is then converted to glucose-6-phosphate (G6P) by phosphoglucoisomerase. G6P is finally converted to glucose via dephosphorylation by glucose-6-phosphatase (G6Pase). Other gluconeogenic amino acids (Asp/Asn and Glu/Gln) are converted into alanine or specific intermediates in the tricarboxylic acid (TCA) cycle for gluconeogenesis. Glycerol is converted to dihydroxyacetone phosphate (DHAP), which is then converted to glyceraldehyde-3-phosphate (Glyceral-3-P) or F1,6BP entering the gluconeogenic pathway. ALT, alanine aminotransaminase; AST, aspartate aminotransaminase; GK, glucokinase; LDH, lactate dehydrogenase; MDH, malate dehydrogenase. Gluconeogenic and glycolytic enzymes are highlighted in red and green, respectively.
Paper: Unraveling the Regulation of Hepatic Gluconeogenesis. Xueping Zhang, et al. Front Endocrinol (Lausanne). 2018;9:802. PMC6353800, F1
Pathway figure: Schematic overview of major enzymes and metabolites involved in the regulation of gluconeogenesis
